Mouse Cnr1
Organism: Mus musculus
Type: Gene Ontology causal activity model
Gene products: Cnr1

Activities:
1. cannabinoid receptor activity, enabled by Cnr1 [mutant phenotype: PMID 27826249]
   occurs in: mitochondrion [PMID 27826249]; striated muscle cell [PMID 27826249]; heart [PMID 27826249]

2. activity of Cnr1 [direct assay: PMID 24944910]
   occurs in: mitochondrion [PMID 24944910]; brain [PMID 24944910]